MNXR167993: reaction in the MetaNetX namespace

Reaction: H(+) (MNXM1) + acetate (MNXM26) + 1-O-tetradecyl-sn-glycero-3-phosphocholine (MNXM70773) = 1-O-tetradecyl-2-acetyl-sn-glycero-3-phosphocholine (MNXM70783) + H2O (WATER)
Mass and charge balanced.
Compounds:
- H(+) (MNXM1; mnx:PROTON), H, charge 1, SMILES [H+]
- acetate (MNXM26; chebi:30089), C2H3O2, charge -1, SMILES CC(=O)[O-]
- 1-O-tetradecyl-sn-glycero-3-phosphocholine (MNXM70773; chebi:78102), C22H48NO6P, charge 0, SMILES CCCCCCCCCCCCCCOC[C@@H](O)COP(=O)([O-])OCC[N+](C)(C)C
- 1-O-tetradecyl-2-acetyl-sn-glycero-3-phosphocholine (MNXM70783; chebi:78101), C24H50NO7P, charge 0, SMILES CCCCCCCCCCCCCCOC[C@H](COP(=O)([O-])OCC[N+](C)(C)C)OC(C)=O
- H2O (WATER; mnx:WATER), H2O, charge 0, SMILES [H]O[H]

The same reaction in each source database:
- Rhea 41368: 1-O-tetradecyl-2-acetyl-sn-glycero-3-phosphocholine + H2O = 1-O-tetradecyl-sn-glycero-3-phosphocholine + acetate + H(+)
